O-antigen flippase
KEGG ortholog K18799
Symbol: wzxB, rfbX

[Functional classification]
  KEGG Orthology (KO) > Brite Hierarchies > Protein families: metabolism > Lipopolysaccharide biosynthesis proteins
  KEGG Orthology (KO) > Brite Hierarchies > Protein families: signaling and cellular processes > Transporters
  Lipopolysaccharide biosynthesis proteins > O-antigen repeat unit
  Transporters > Other transporters > Electrochemical potential-driven transporters

[Genes in model organisms]
  Escherichia coli K-12 MG1655: rfbX

[Cross-references]
  COG: COG2244
  TC: 2.A.66.2.1

[References]
  Liu D et al. An O-antigen processing function for Wzx (RfbX): a promising candidate for O-unit flippase. J Bacteriol 178:2102-7 (1996) PMID:8606190
